Organism: Homo sapiens
Source: DIANA-TarBase

Experimentally supported targets (127):
ABHD12, ACTR2, AGO1, ARFIP1, ASXL2, ATM, BABAM2, BCL2L11, BDP1, BLOC1S1, BMS1, BROX, BTG2, CANX, CAP1, CCDC82, CCND2, CFAP206, CHD4, CHD9, CMPK1, CNIH1, COPG2, CS, CYB561D1,
DCP1A, DENND4C, DESI2, DHX36, DIP2C, DIPK1A, EPG5, ESRRG, FGL1, FOXP1, GARRE1, GPAT4, GPCPD1, H2BC21, HEATR1, HELZ, HERC1, HIPK1, HLA-DPA1, HNRNPF, HSP90AB1, INTS14, JUN, KIF5B, KLF13,
KRIT1, KRTAP2-3, LATS1, LMAN1, LRP6, LYN, MAP1A, MAPK4, MID1IP1, MIER3, MLLT3, NADK, NCOA2, NIPA2, NOLC1, OSTC, PBX1, PBX3, PDLIM5, PER2, PHC3, PIKFYVE, PJA2, PLEKHA3, POLR2A,
POU2F1, PPM1A, PPP1R9A, PRKX, PRRC2C, PTP4A2, PTPN12, PTPRN, RAB11FIP2, RAB14, RAB3IP, RAC1, RACK1, RAD23B, RANGAP1, RGS10, RGS5, RIT1, RNF139, RNF185, RORA, RRP1B, SFT2D2, SLC25A3, SLC2A3,
SLC48A1, SMNDC1, SSX2IP, SUSD6, TASOR2, TCF7L2, TESPA1, TET3, TM4SF4, TMED10, TMEM97, TMX3, TOB1, TRAPPC14, TRIM24, TSC22D2, UBAP1, UBE2H, UBE2W, UBN2, UNK, WARS1, WWTR1, XPO4, ZNF107,
ZNF675, ZNF714

microRNA: hsa-miR-320d
